Ortholog: endosomal transmembrane epsin interactor 3
KEGG ortholog K28655
Symbol: ENTREP3, COTE1, FAM189B

Genes in model organisms:
* Homo sapiens (human): ENTREP3
